Reaction: nitrite (MNXM107) + NAD(P) (MNXM137) + H2O (WATER) = NAD(P)H (MNXM162231) + nitrate (MNXM732398)
Not balanced or not checked.
Compounds:
- nitrite (MNXM107; chebi:16301), NO2, charge -1, SMILES O=N[O-]
- NAD(P) (MNXM137; metacycM:NAD-P-OR-NOP), C21H25N7O14P2*, charge -1, SMILES [*]O[C@@H]1[C@H](O)[C@@H](COP(=O)([O-])OP(=O)([O-])OC[C@H]2O[C@@H]([N+]3=CC=CC(C(N)=O)=C3)[C@H](O)[C@@H]2O)O[C@H]1N1C=NC2=C(N)N=CN=C21
- H2O (WATER; mnx:WATER), H2O, charge 0, SMILES [H]O[H]
- NAD(P)H (MNXM162231; metacycM:NADH-P-OR-NOP), C21H26N7O14P2*, charge -2, SMILES [*]O[C@@H]1[C@H](O)[C@@H](COP(=O)([O-])OP(=O)([O-])OC[C@H]2O[C@@H](N3C=CCC(C(N)=O)=C3)[C@H](O)[C@@H]2O)O[C@H]1N1C=NC2=C1N=CN=C2N
- nitrate (MNXM732398; chebi:17632), NO3, charge -1, SMILES O=[N+]([O-])[O-]

The same reaction in each source database:
- MetaCyc: nitrite + H2O + NAD(P)+ <= nitrate + NAD(P)H + H+
- ModelSEED: H2O + Nitrite + NAD-P-OR-NOP = 2 H+ + Nitrate + NADH-P-OR-NOP

Names: assimilatory nitrate reductase; NAD(P)H bispecific nitrate reductase; NAD(P)H-nitrate reductase; NAD(P)H2:nitrate oxidoreductase; NITRATE-REDUCTASE-NADPORNOPH-RXN.c; assimilatory NAD(P)H-nitrate reductase; nitrate reductase (reduced nicotinamide adenine dinucleotide (phosphate)); nitrate reductase NAD(P)H; nitrate reductase [NAD(P)H2]; nitrate reductase [NAD(P)H]; nitrite:NAD(P)+ oxidoreductase
EC numbers: 1.7.1.2 (nitrate reductase [NAD(P)H])
Source identifiers: MetaCyc NITRATE-REDUCTASE-NADPORNOPH-RXN, ModelSEED rxn20279
MetaNetX MNXR116087
